MYL9 mutation
KEGG variant 10398v1, Homo sapiens
Type: Loss of function
Gene: MYL9  myosin regulatory light polypeptide 9 isoform a

[Variations]
  mutations; OmimVar: 609905

[Networks]
  Cytoskeleton in muscle cells (nt06539)
  IgSF CAM signaling (nt06546)

[Diseases]
  Megacystis microcolon intestinal hypoperistalsis syndrome (H01869)

[References]
  Moreno CA et al. Homozygous deletion in MYL9 expands the molecular basis of megacystis-microcolon-intestinal hypoperistalsis syndrome. Eur J Hum Genet 26:669-675 (2018) PMID:29453416
